Caption: Haem exerts regulatory effects on both ALAS-1 and HO-1 to control both its synthesis and degradation. ALAS-1 catalyses the formation of ALA from glycine and succinyl-CoA. Haem is synthesized from ALA through a series of intermediary steps catalysed by the enzymes of the haem biosynthetic pathway. Several steps in the production of functional mature ALAS-1 protein are down-regulated by exogenous or endogenous haem, as indicated by the minus signs, or by the plus sign indicating increased degradation of ALAS-1 mRNA. Haem is also incorporated into apo-haemoproteins [such as CYP (cytochrome P450) proteins and mitochondrial cytochromes] as the prosthetic group to form functional holo-haemoproteins.
Paper: Haem repression of the housekeeping 5-aminolaevulinic acid synthase gene in the hepatoma cell line LMH. Sridevi Kolluri, et al. Biochem J. 2005 Nov 15;392(Pt 1):173-180. PMC1317676, Figure 7
Pathway figure: Haem repression of the housekeeping 5-aminolaevulinic acid synthase gene in the hepatoma cell line LMH
